Bofutsushosan extract (JP18)
KEGG drug D07041

## Properties
* Component: Japanese angelica root, Peony root, Cnidium rhizome, Gardenia fruit, Forsythia fruit, Peppermint, Schizonepeta spike, Ephedra herb, Rhubarb, Atractylodes rhizome, Platycodon root, Scutellaria root, Glycyrrhiza, Gypsum, Talcum crystallinum, Ginger, (Glehnia root | Saposhnikovia root), (Sodium sulfate | Sodium sulfate, dried)

## Efficacy
* Antihypertensive

## Classification
* Therapeutic category of drugs in Japan > 5  Crude drugs and Chinese medicine formulations > 52  Traditional Chinese medicines > 520  Traditional Chinese medicines > 5200  Traditional Chinese medicines
* Classification of Japanese OTC drugs > Kampo preparations > 78 Kampo formulas (210 formulas)
* Risk category of Japanese OTC drugs > Second-class OTC drugs > TCM formulas > Bofutsushosan
* Traditional Chinese Medicine in Japan > Formulas > Purgative formulas > Purgative formulas
* Traditional Chinese Medicine in Japan > Formulas > Formulas for clearing heat > Formulas for clearing heat
* Traditional Chinese Medicine in Japan > Formulas > Formulas for blood > Formulas for removing blood stasis
* Traditional Chinese Medicine in Japan > Formulas > Formulas for dampness > Diuretic formulas
* Drugs listed in the Japanese Pharmacopoeia > Crude drugs

## Comment
* Therapeutic category: 5200
* Product: D07041<JP>

## Cross-references
* PubChem: 51091383
